Organism: Homo sapiens

Regulation collected from pathway and interaction resources:
1. GRK5 (G protein-coupled receptor kinase 5) acts on [this gene product] [HPRD, PhosphoPoint; PMID 11700307]
2. SHANK1 (SH3 and multiple ankyrin repeat domains protein 1) acts on [this gene product] [PDZBase; PMID 10433268]
3. SHANK2 (SH3 and multiple ankyrin repeat domains protein 2) acts on [this gene product] [PDZBase; PMID 10433268]
4. AR (Androgen receptor) regulates transcription of [this gene product] [HTRIdb; PMID 20610535]
5. FOXP3 (Forkhead box protein P3) regulates transcription of [this gene product] [HTRIdb; PMID 20554955]
6. Binding partners, no direction known: ABL1 [DOMINO, SPIKE; PMID 17474147]; CRK [DOMINO, SPIKE; PMID 17474147]; FYN [DOMINO, SPIKE; PMID 17474147]; GRB2 [DOMINO, SPIKE; PMID 17474147]; NCK1 [DOMINO, SPIKE; PMID 17474147]; PIK3R1 [DOMINO, SPIKE; PMID 17474147]; SRC [DOMINO, SPIKE; PMID 17474147]

Intercellular roles and location: intracellular, ion channel, plasma membrane, transporter

Target: DLGAP2
Identifier: Q9P1A6
Protein name: DLG-associated protein 2